Glycan: (Gal3Me)4 (GalNAc)1 (GlcNAc)3 (Man)3
KEGG glycan G03624

Properties
Mass: 2021.9
Composition: (Gal3Me)4 (GalNAc)1 (GlcNAc)3 (Man)3

Cross-references
CCSD
GlyTouCan: G42304BW
JCGGDB: JCGG-STR010302
